Pathway figure: G Protein-Coupled Receptors (GPCRs) and Calcium Signaling in Schizophrenia. Focus on GPCRs Activated by Neurotransmitters and Chemokines
Paper: The Role of G Protein-Coupled Receptors (GPCRs) and Calcium Signaling in Schizophrenia. Focus on GPCRs Activated by Neurotransmitters and Chemokines. Tomasz Boczek, et al. Cells. 2021 May;10(5):1228. PMC8155952, F2
Automatic matches of the figure's words to Mus musculus gene names (unchecked): gs, Gs, ac

Caption: The dopamine system. Binding of dopamine to D1 or D5 receptors activates PLC signaling pathway that triggers Ca2+ release from the cisterns of endoplasmic reticulum and has a stimulatory effect on adenylyl cyclase that induces cAMP increase. When acting through D2, D3, or D4 receptors, dopamine exerts an inhibitory effect toward adenylyl cyclase leading to decrease in intracellular cAMP.
